# SahR regulon

Organism: Magnetospirillum magneticum AMB-1
Source: RegPrecise 3
Regulator type: Transcription factor
Regulation mode: repressor
Size: 2 genes in 2 operons
Method: comparative genomics reconstruction; positions are relative to the first gene's start codon

Regulated operons:
Operon sahR
  Site: GCATAAAGATATGTTTATAT at -18 (score 6.6)
  sahR (amb0432): Transcriptional regulator of methionine metabolism, ArsR family
Operon ahcY
  Site: ACATAAAGATATCTTTATAT at -89 (score 7.1)
  ahcY (amb4391): Adenosylhomocysteinase (EC 3.3.1.1)

Biological process: Methionine metabolism
Effector: S-adenosylhomocysteine
Regulator family: ArsR
Regulator locus tag: amb0432
Regulog: SahR - Rhodospirillales
